Organism: Homo sapiens

Complexes listed under this subunit:
[this subunit] x3 [PDB; PDB:2y4t]
HT_DM_Cluster128: MANBA, TOR1A, TOR1B, [this subunit], TOR2A, TOR3A, TOR4A [Compleat; PMID 22036573]
HT_SC_Cluster72: IDH1, CTSA, HSPA5, DNAJA1, IDH2, [this subunit], DNAJB14, DNAJA4, DNAJA3, DNAJC7, CPVL [Compleat]

Subunit: DNAJC3